Organism: Clostridium sp. OhILAs
Source: RegPrecise 3
Regulator type: RNA regulatory element
Size: 5 genes in 3 operons
Method: comparative genomics reconstruction; positions are relative to the first gene's start codon

Regulated operons:
- trpX. Element: TAAAAGCGTTGATGA... at -340 (score 111.8). Genes: trpX (Clos_2705): ABC transporter substrate-binding protein.
- trpX-trpY-trpZ. Element: TAAAGGCGTTGACGG... at -346 (score 120.8). Genes: trpX (Clos_2702): ABC transporter substrate-binding protein; trpY (Clos_2703): ABC transporter, permease protein; trpZ (Clos_2704): ABC transporter, ATP-binding protein.
- trpS. Element: TGAAAAAGCAATGAT... at -288 (score 106.9). Genes: trpS (Clos_2123): Tryptophanyl-tRNA synthetase (EC 6.1.1.2) ## proteobacterial type.

Regulon: T-box(Trp) regulon
Biological process: Amino acid metabolism
Effector: Trp-tRNA
Regulator family: RF00230
Regulog: T-box(Trp) - Clostridiaceae
